Possible Homo sapiens genes, matched automatically to the figure's text: JAK2, STAT3, EGF, TGFA, ARG1, TAM

Caption: Macrophages and their exosomes regulate tumor cell growth by regulating the tumor microenvironment. T cells secrete TNF-α to kill osteosarcoma cells. However, TAM secretes EGF and TGF-α to promote the metastasis of tumor cells to other organs, and tumor cells recruit additional macroph ages to gather at the tumor site by secreting M-CSF. In addition, IL-34 recruits more macrophages to accumulate in tumor tissues by binding to the macrophage M-CSF receptor and promotes angiogenesis and tumor cell metastasis by targeting the activation of the ERK1/2 signaling pathway in vascular endothelial cells. The M2-like macrophage exosome miR-221-3p promotes the migration and invasion of tumor cells by activating the JAK2/STAT3 signaling pathway of tumor cells. Exosome LNCR-LIR-AS1 targets the miR-29a/NIFA axis of tumor cells to promote their proliferation and growth. iL-1β/10/34, interleukin-1β/10/34; TGF-α, transforming growth factor-α; M-CSF, Macrophage Colony Stimulating Factor
Paper: Role of macrophages and their exosomes in orthopedic diseases. Riming Yuan, et al. PeerJ. 2024;12(NA). PMC10979751, F3
Pathway figure: Macrophages in osteosarcoma cell proliferation and metastasis
